Organism: Canis lupus familiaris
Source: CORUM
Purification: coimmunoprecipitation
Reference: PMID 15254234

Subunits (3):
- PRKCQ (protein kinase C theta): Protein kinase C
- ECT2 (epithelial cell transforming 2): Epithelial cell transforming 2
- PARD6A (par-6 family cell polarity regulator alpha): Par-6 family cell polarity regulator alpha

Complex: ECT2-PARD6A-PRKCQ complex
Functions: apical junction complex
